CTU1: pathway-derived functional interactions
Reactome functional interaction network. Organism: Homo sapiens.

CTU1 is functionally linked, without direction, to [same complex] CTU2, URM1.